MSMB
Organism: Homo sapiens
Identifier: P08118
Protein name: Beta-microseminoprotein

Regulation collected from pathway and interaction resources:
CNOT7 (CCR4-NOT transcription complex subunit 7) induces transcription of MSMB [TRRUST; PMID 15937477]
CNOT8 (CCR4-NOT transcription complex subunit 8) regulates transcription of MSMB [TRRUST; PMID 15937477]
CREB1 (Cyclic AMP-responsive element-binding protein 1) induces transcription of MSMB [RegNetwork, TRED, TRRUST, DoRothEA confidence A; PMID 9704017]
EZH2 (Histone-lysine N-methyltransferase EZH2) represses transcription of MSMB [ExTRI, NTNU.Curated; PMID 17237810]
HIF1A (Hypoxia-inducible factor 1-alpha) regulates transcription of MSMB [HTRIdb; PMID 19828020]

Intercellular roles and location: extracellular, intracellular, ligand, secreted